MNXR184166: phospholipid-hydroperoxide glutathione peroxidase

Reaction: 2 glutathione + A-LIPID-HYDROPEROXIDE = Alcohol + H2O
Not balanced or not checked.
EC numbers: 1.11.1.12 (phospholipid-hydroperoxide glutathione peroxidase)

The same reaction in each source database:
- ModelSEED rxn41643: 2 GSH + A-LIPID-HYDROPEROXIDE = H2O + Alcohol
